Modeling of the U1 snRNP assembly pathway in alternative splicing in human cells using Petri nets  (BioModels MODEL2410300001)

Organism: Homo sapiens
Publication: PMID 18775676

The investigation of spliceosomal processes is currently a topic of intense research in molecular biology. In the molecular mechanism of alternative splicing, a multi-protein–RNA complex – the spliceosome – plays a crucial role. To understand the biological processes of alternative splicing, it is essential to comprehend the biogenesis of the spliceosome. In this paper, we propose the first abstract model of the regulatory assembly pathway of the human spliceosomal subunit U1. Using Petri nets, we describe its highly ordered assembly that takes place in a stepwise manner.


Species
- Phax_n: symbol P0; initial 0; UniProt Q9H814 PHAX
- Kinase_n: symbol P1; initial 5
- Pp_n: symbol P2; initial 0; UniProt Q9H814 PHAX
- C_n: symbol P3; initial 0; UniProt Q09161 NCBP1; UniProt P52298 NCBP2
- snRNA_n: symbol P4; initial 0; CHEBI:74035
- C_snRNA_n: symbol P5; initial 0; CHEBI:74035; UniProt Q09161 NCBP1; UniProt P52298 NCBP2
- C_pP_snRNA_n: symbol P6; initial 0; CHEBI:74035; UniProt Q09161 NCBP1; UniProt P52298 NCBP2; UniProt Q9H814 PHAX
- RanBP1_RanGAP_c: symbol P7; initial 0; UniProt P43487 RANBP1
- X_n: symbol P8; initial 0; UniProt O14980 XPO1
- C_pP_snRNA_rGTP_X_n: symbol P9; initial 0; UniProt O14980 XPO1; CHEBI:74035; UniProt Q09161 NCBP1; UniProt P52298 NCBP2; UniProt Q9H814 PHAX
- NPC: symbol P10; initial 0; KEGG K14295
- C_pP_snRNA_rGTP_X_c: symbol P11; initial 0; UniProt O14980 XPO1; CHEBI:74035; UniProt Q09161 NCBP1; UniProt P52298 NCBP2; UniProt Q9H814 PHAX
- C_pP_snRNA_c: symbol P12; initial 0; CHEBI:74035; UniProt Q09161 NCBP1; UniProt P52298 NCBP2; KEGG K14291
- X_c: symbol P13; initial 0; UniProt O14980 XPO1
- Phosphatase_c: symbol P14; initial 5; KEGG BRITE:01009
- C_P_snRNA_c: symbol P15; initial 0; UniProt Q09161 NCBP1; UniProt P52298 NCBP2; CHEBI:74035; UniProt Q9H814 PHAX
- Phax_c: symbol P16; initial 0; UniProt Q9H814 PHAX
- ImpA_c: symbol P17; initial 0; UniProt P52292 KPNA2
- X_ImpA1_c: symbol P18; initial 0; UniProt O14980 XPO1; UniProt P52292 KPNA2
- ImpB_c: symbol P19; initial 0; UniProt Q14974 KPNB1; UniProt P52297 kpnb1
- X_ImpA1_ImpB1_c: symbol P20; initial 0; UniProt O14980 XPO1; UniProt P52292 KPNA2; UniProt Q14974 KPNB1
- X_ImpA1_ImpB1_n: symbol P21; initial 0; UniProt O14980 XPO1; UniProt P52292 KPNA2; UniProt Q14974 KPNB1
- ImpB1_rGTP_n: symbol P22; initial 0; UniProt Q14974 KPNB1; UniProt P62826 RAN; CHEBI:37565
- ImpB1_rGTP_c: symbol P23; initial 0; UniProt Q14974 KPNB1; UniProt P62826 RAN; CHEBI:37565
- Eb1_n: symbol P24; initial 0; UniProt O14980 XPO1
- Eb1_rGTP_n: symbol P25; initial 0; UniProt O14980 XPO1; UniProt P62826 RAN; CHEBI:37565
- ImpA1_Eb1_rGTP_n: symbol P26; initial 0; UniProt P52292 KPNA2; UniProt O14980 XPO1; UniProt P62826 RAN; CHEBI:37565
- ImpA1_Eb1_rGTP_c: symbol P27; initial 0; UniProt P52292 KPNA2; UniProt O14980 XPO1; UniProt P62826 RAN; CHEBI:37565
- Eb_c: symbol P28; initial 0; UniProt O14980 XPO1
- ImpA2_Eb2_rGTP_c: symbol P29; initial 0; UniProt P52292 KPNA2; UniProt O14980 XPO1; UniProt P62826 RAN; CHEBI:37565
- ImpA2_Eb2_rGTP_n: symbol P30; initial 0; UniProt P52292 KPNA2; UniProt O14980 XPO1; UniProt P62826 RAN; CHEBI:37565
- Eb2_rGTP_n: symbol P31; initial 0; UniProt O14980 XPO1; UniProt P62826 RAN; CHEBI:37565
- Eb2_n: symbol P32; initial 0; UniProt O14980 XPO1
- ImpB2_rGTP_c: symbol P33; initial 0; UniProt Q14974 KPNB1; UniProt P62826 RAN; CHEBI:37565
- ImpB2_rGTP_n: symbol P34; initial 0; UniProt Q14974 KPNB1; UniProt P62826 RAN; CHEBI:37565
- P_ImpA2_ImpB2_n: symbol P35; initial 0; UniProt Q9H814 PHAX; UniProt P52292 KPNA2; UniProt Q14974 KPNB1
- P_ImpA2_ImpB2_c: symbol P36; initial 0; UniProt Q9H814 PHAX; UniProt P52292 KPNA2; UniProt Q14974 KPNB1
- P_ImpA2_c: symbol P37; initial 0; UniProt Q9H814 PHAX; UniProt P52292 KPNA2
- PRMT5_c: symbol P38; initial 0; UniProt O14744 PRMT5
- C_P_snRNA_Sm_pSMN_c: symbol P39; initial 0; GO:0034719; UniProt Q16637 SMN1; UniProt Q09161 NCBP1; UniProt P52298 NCBP2; CHEBI:74035; UniProt Q9H814 PHAX
- C_P_snRNA_Sm_pSMN_PRMT5_c: symbol P40; initial 0; GO:0034719; UniProt Q16637 SMN1; UniProt O14744 PRMT5; UniProt Q09161 NCBP1; UniProt P52298 NCBP2; CHEBI:74035; UniProt Q9H814 PHAX
- ATP: symbol P41; initial 0; CHEBI:15422
- Sm_pSMN_PRMT5_c: symbol P42; initial 0; GO:0034719; UniProt Q16637 SMN1; UniProt O14744 PRMT5
- pSMN_c: symbol P43; initial 0; GO:0032797
- SmD2_c: symbol P44; initial 0; UniProt P62316 SNRPD2
- Mb_P5_c: symbol P45; initial 0; UniProt O14744 PRMT5; UniProt P14678 SNRPB
- SmB_c: symbol P46; initial 0; UniProt P14678 SNRPB
- SmD1_c: symbol P47; initial 0; UniProt P62314 SNRPD1
- Md1_mb_P5_c: symbol P48; initial 0; UniProt O14744 PRMT5; UniProt P14678 SNRPB; UniProt P62314 SNRPD1
- SmD3_c: symbol P49; initial 0; UniProt P62318 SNRPD3
- Md3_md1_mb_P5_c: symbol P50; initial 0; UniProt O14744 PRMT5; UniProt P14678 SNRPB; UniProt P62314 SNRPD1; UniProt P62318 SNRPD3
- SmG_c: symbol P51; initial 0; UniProt P62308 SNRPG
- SmE_c: symbol P52; initial 0; UniProt P62304 SNRPE
- SmF_c: symbol P53; initial 0; UniProt P62306 SNRPF
- Ef_c: symbol P54; initial 0; UniProt P62304 SNRPE
- Gef_c: symbol P55; initial 0; UniProt P62304 SNRPE
- Md1_P5_mb_md3_gef_c: symbol P56; initial 0; UniProt O14744 PRMT5; UniProt P14678 SNRPB; UniProt P62314 SNRPD1; UniProt P62318 SNRPD3; UniProt P62304 SNRPE; UniProt P62306 SNRPF; UniProt P62308 SNRPG
- Sm_PRMT5_c: symbol P57; initial 0; UniProt O14744 PRMT5; GO:0120114
- Tgs1_c: symbol P58; initial 5; UniProt Q96RS0 TGS1
- SnRNA_Sm_pSMN_T_c: symbol P59; initial 0; UniProt Q96RS0 TGS1; UniProt Q16637 SMN1; CHEBI:74035
- C_c: symbol P60; initial 0; UniProt Q09161 NCBP1; UniProt P52298 NCBP2
- ImpA3_Eb3_rGTP_c: symbol P61; initial 0; UniProt P52292 KPNA2; UniProt O14980 XPO1; UniProt P62826 RAN; CHEBI:37565
- ImpA3_Eb3_rGTP_n: symbol P62; initial 0; UniProt P52292 KPNA2; UniProt O14980 XPO1; UniProt P62826 RAN; CHEBI:37565
- Eb3_rGTP_n: symbol P63; initial 0; UniProt O14980 XPO1; UniProt P62826 RAN; CHEBI:37565
- Eb3_n: symbol P64; initial 0; UniProt O14980 XPO1
- ImpB3_rGTP_c: symbol P65; initial 0; UniProt Q14974 KPNB1; UniProt P62826 RAN; CHEBI:37565; UniProt P52297 kpnb1
- ImpB3_rGTP_n: symbol P66; initial 0; UniProt Q14974 KPNB1; UniProt P62826 RAN; CHEBI:37565; UniProt P52297 kpnb1
- C_ImpA3_ImpB3_n: symbol P67; initial 0; UniProt Q09161 NCBP1; UniProt P52298 NCBP2; UniProt P52292 KPNA2; UniProt Q14974 KPNB1; UniProt P52297 kpnb1
- C_ImpA3_ImpB3_c: symbol P68; initial 0; UniProt Q09161 NCBP1; UniProt P52298 NCBP2; UniProt P52292 KPNA2; UniProt Q14974 KPNB1; UniProt P52297 kpnb1
- C_ImpA3_c: symbol P69; initial 0; UniProt Q09161 NCBP1; UniProt P52298 NCBP2; UniProt P52292 KPNA2
- GsnRNA_Sm_pSMN_T_c: symbol P70; initial 0; UniProt Q96RS0 TGS1; UniProt Q16637 SMN1; CHEBI:74035
- Exosom_c: symbol P71; initial 5; UniProt Q8IZH2 XRN1
- GsnRNA_Sm_pSMN_T_2_c: symbol P72; initial 0; CHEBI:74035; UniProt Q16637 SMN1
- junk_c: symbol P73; initial 0
- Snurportin_c: symbol P74; initial 10; UniProt O95149 SNUPN
- GsnRNA_Sm_pSMN_S1_c: symbol P75; initial 0; CHEBI:74035; UniProt Q16637 SMN1; UniProt O95149 SNUPN
- GsnRNA_Sm_pSMN_S1_ImpB_c: symbol P76; initial 0; CHEBI:74035; UniProt Q16637 SMN1; UniProt O95149 SNUPN; UniProt Q14974 KPNB1
- GsnRNA_Sm_SMN_S1_ImpB_n: symbol P77; initial 0; CHEBI:74035; UniProt Q16637 SMN1; UniProt O95149 SNUPN; UniProt Q14974 KPNB1
- Ppp4_c: symbol P78; initial 5; UniProt P60510 PPP4C
- GsnRNA_Sm_SMN_n: symbol P79; initial 0; CHEBI:74035; UniProt Q16637 SMN1
- ImpB_rGTP_n: symbol P80; initial 0; UniProt Q14974 KPNB1; UniProt P62826 RAN; CHEBI:37565
- ImpB_rGTP_c: symbol P81; initial 0; UniProt Q14974 KPNB1; UniProt P62826 RAN; CHEBI:37565
- S1_n: symbol P82; initial 0; UniProt O95149 SNUPN
- S1_Eb_rGTP_c: symbol P83; initial 0; UniProt O95149 SNUPN; UniProt O14980 XPO1; UniProt P62826 RAN
- S1_Eb_rGTP_n: symbol P84; initial 0; UniProt O95149 SNUPN; UniProt O14980 XPO1; UniProt P62826 RAN
- Eb_rGTP_n: symbol P85; initial 0; UniProt O14980 XPO1; UniProt P62826 RAN; CHEBI:37565
- Eb_n: symbol P86; initial 0; UniProt O14980 XPO1
- U70k_n: symbol P87; initial 0; UniProt P08621 SNRNP70
- U70k: symbol P88; initial 0; UniProt P08621 SNRNP70
- T_U70k_c: symbol P89; initial 0; UniProt P08621 SNRNP70; UniProt Q92973 TNPO1
- T_U70k_n: symbol P90; initial 0; UniProt P08621 SNRNP70; UniProt Q92973 TNPO1
- RanGTP: symbol P91; initial 0; UniProt P62826 RAN; CHEBI:37565
- T1_rGTP_n: symbol P92; initial 0; UniProt P62826 RAN; CHEBI:37565; UniProt Q92973 TNPO1
- T1_rGTP_c: symbol P93; initial 0; UniProt P62826 RAN; CHEBI:37565; UniProt Q92973 TNPO1
- GsnRNA_Sm_SMN_U70k_n: symbol P94; initial 0; CHEBI:74035; UniProt Q16637 SMN1; UniProt P08621 SNRNP70
- Ua_n: symbol P95; initial 0; UniProt P09012 SNRPA
- T2_rGTP_c: symbol P96; initial 0; UniProt Q92973 TNPO1; UniProt P62826 RAN; CHEBI:37565
- T2_rGTP_n: symbol P97; initial 0; UniProt Q92973 TNPO1; UniProt P62826 RAN; CHEBI:37565
- T_Ua_n: symbol P98; initial 0; UniProt Q92973 TNPO1; UniProt P09012 SNRPA
- T_Ua_c: symbol P99; initial 0; UniProt Q92973 TNPO1; UniProt P09012 SNRPA
- Ua_c: symbol P100; initial 0; UniProt P09012 SNRPA
- Uc_n: symbol P101; initial 0; UniProt P09234 SNRPC
- T3_rGTP_c: symbol P102; initial 0; UniProt Q92973 TNPO1; UniProt P62826 RAN; CHEBI:37565
- T3_rGTP_n: symbol P103; initial 0; UniProt Q92973 TNPO1; UniProt P62826 RAN; CHEBI:37565
- T_Uc_n: symbol P104; initial 0; UniProt P09234 SNRPC; UniProt Q92973 TNPO1
- T_Uc_c: symbol P105; initial 0; UniProt P09234 SNRPC; UniProt Q92973 TNPO1
- Transportin_c: symbol P106; initial 0; UniProt Q92973 TNPO1
- Uc_c: symbol P107; initial 0; UniProt P09234 SNRPC
- UsnRNP_n: symbol P108; initial 0; UniProt P08621 SNRNP70; UniProt P09012 SNRPA; UniProt P09234 SNRPC; KEGG K14276; CHEBI:84596
- ImpA1_n: symbol P109; initial 0; UniProt P52292 KPNA2
- ImpA3_n: symbol P110; initial 0; UniProt P52292 KPNA2
- ImpA2_n: symbol P111; initial 0; UniProt P52292 KPNA2
- Pi: symbol P112; initial 0; CHEBI:43474
- RanGDP: symbol P113; initial 0; CHEBI:58189; UniProt P62826 RAN
- Eb1_rGTP_c: symbol P114; initial 0; UniProt O14980 XPO1; UniProt P62826 RAN; CHEBI:37565
- Eb2_rGTP_c: symbol P115; initial 0; UniProt O14980 XPO1; UniProt P62826 RAN; CHEBI:37565
- Eb3_rGTP_c: symbol P116; initial 0; UniProt O14980 XPO1; UniProt P62826 RAN; CHEBI:37565
- Eb_rGTP_c: symbol P117; initial 0; UniProt O14980 XPO1; UniProt P62826 RAN; CHEBI:37565

Reactions
1. en1 (phosphorylation): Kinase_n + Phax_n => Pp_n + Kinase_n
2. in_snRNA: (nothing) => snRNA_n
3. en2 (non-covalent binding): C_n + snRNA_n => C_snRNA_n
4. en3 (non-covalent binding): C_snRNA_n + Pp_n => C_pP_snRNA_n
5. en4 (non-covalent binding): C_pP_snRNA_n + RanGTP + X_n => C_pP_snRNA_rGTP_X_n + RanGTP
6. en5: C_pP_snRNA_rGTP_X_n + NPC => C_pP_snRNA_rGTP_X_c + NPC
7. ec6: C_pP_snRNA_rGTP_X_c + RanBP1_RanGAP_c => Pi + C_pP_snRNA_c + X_c + RanBP1_RanGAP_c + RanGDP
8. ec7 (dephosphorylation): Phosphatase_c + C_pP_snRNA_c => C_P_snRNA_c + Phosphatase_c
9. out_Pi: 5 Pi => (nothing)
10. out_C_snRNA: 3 C_snRNA_n => (nothing)
11. x_e1 (non-covalent binding): ImpA_c + X_c => X_ImpA1_c
   GO:0005515
12. x_e2 (non-covalent binding): ImpB_c + X_ImpA1_c => X_ImpA1_ImpB1_c
   GO:0005515
13. x_e3: X_ImpA1_ImpB1_c + NPC => X_ImpA1_ImpB1_n + NPC
   GO:0051170
14. x_e4 (dissociation): X_ImpA1_ImpB1_n + RanGTP => RanGTP + ImpA1_n + ImpB1_rGTP_n + X_n
15. x_e5: ImpB1_rGTP_n + NPC => ImpB1_rGTP_c + NPC
   GO:0051168
16. x_e6: ImpB1_rGTP_c + RanBP1_RanGAP_c => RanBP1_RanGAP_c + ImpB_c + RanGDP + Pi
17. x_e11 (non-covalent binding): RanGTP + Eb1_n => RanGTP + Eb1_rGTP_n
18. x_e7 (non-covalent binding): Eb1_rGTP_n + ImpA1_n => ImpA1_Eb1_rGTP_n
   GO:0005515
19. x_e8: NPC + ImpA1_Eb1_rGTP_n => NPC + ImpA1_Eb1_rGTP_c
   GO:0051168
20. x_e9: RanBP1_RanGAP_c + ImpA1_Eb1_rGTP_c => RanBP1_RanGAP_c + ImpA_c + Pi + RanGDP + Eb_c
21. x_e10: NPC + Eb_c => NPC + Eb1_n
22. p_e10: Eb_c + NPC => NPC + Eb2_n
23. p_e9: ImpA2_Eb2_rGTP_c + RanBP1_RanGAP_c => Eb_c + RanGDP + Pi + RanBP1_RanGAP_c + ImpA_c
24. p_e8: ImpA2_Eb2_rGTP_n + NPC => ImpA2_Eb2_rGTP_c + NPC
   GO:0051168
25. p_e7 (non-covalent binding): ImpA2_n + Eb2_rGTP_n => ImpA2_Eb2_rGTP_n
   GO:0005515
26. p_e11 (non-covalent binding): Eb2_n + RanGTP => Eb2_rGTP_n + RanGTP
27. p_e6: RanBP1_RanGAP_c + ImpB2_rGTP_c => Pi + RanGDP + ImpB_c + RanBP1_RanGAP_c
28. p_e5: ImpB2_rGTP_n + NPC => ImpB2_rGTP_c + NPC
   GO:0051168
29. p_e4 (dissociation): RanGTP + P_ImpA2_ImpB2_n => ImpB2_rGTP_n + ImpA2_n + RanGTP + Phax_n
30. p_e3: NPC + P_ImpA2_ImpB2_c => NPC + P_ImpA2_ImpB2_n
   GO:0051170
31. p_e2 (non-covalent binding): P_ImpA2_c + ImpB_c => P_ImpA2_ImpB2_c
   GO:0005515
32. p_e1 (non-covalent binding): ImpA_c + Phax_c => P_ImpA2_c
   GO:0061676
33. sm9 (non-covalent binding): ATP + Sm_pSMN_PRMT5_c + C_P_snRNA_c => C_P_snRNA_Sm_pSMN_PRMT5_c + ATP
   GO:0003723
34. smn2: C_P_snRNA_Sm_pSMN_c + Tgs1_c => SnRNA_Sm_pSMN_T_c + Phax_c + C_c
35. smn1 (transport): C_P_snRNA_Sm_pSMN_PRMT5_c => PRMT5_c + C_P_snRNA_Sm_pSMN_c
36. in_pSMN: (nothing) => pSMN_c
37. sm8: ATP + pSMN_c + Sm_PRMT5_c => ATP + Sm_pSMN_PRMT5_c
38. sm1: SmB_c + PRMT5_c => Mb_P5_c
   GO:0006479
39. in_SmB: (nothing) => SmB_c
40. sm2 (non-covalent binding): SmD1_c + Mb_P5_c => Md1_mb_P5_c
   GO:0006479, GO:0005515
41. in_SmD1: (nothing) => SmD1_c
42. in_SmG: (nothing) => SmG_c
43. in_SmE: (nothing) => SmE_c
44. in_SmF: (nothing) => SmF_c
45. sm3 (non-covalent binding): Md1_mb_P5_c + SmD3_c => Md3_md1_mb_P5_c
   GO:0006479, GO:0005515
46. in_SmD3: (nothing) => SmD3_c
47. sm4 (protein complex formation): SmE_c + SmF_c => Ef_c
48. sm5 (protein complex formation): SmG_c + Ef_c => Gef_c
49. sm6 (protein complex formation): Gef_c + Md3_md1_mb_P5_c => Md1_P5_mb_md3_gef_c
50. sm7 (non-covalent binding): SmD2_c + Md1_P5_mb_md3_gef_c => Sm_PRMT5_c
51. in_SmD2: (nothing) => SmD2_c
52. c_e10: Eb_c + NPC => NPC + Eb3_n
53. c_e9: ImpA3_Eb3_rGTP_c + RanBP1_RanGAP_c => Eb_c + RanGDP + Pi + RanBP1_RanGAP_c + ImpA_c
54. c_e8: ImpA3_Eb3_rGTP_n + NPC => ImpA3_Eb3_rGTP_c + NPC
   GO:0051168
55. c_e7 (non-covalent binding): ImpA3_n + Eb3_rGTP_n => ImpA3_Eb3_rGTP_n
   GO:0005515
56. c_e11 (non-covalent binding): Eb3_n + RanGTP => Eb3_rGTP_n + RanGTP
57. c_e6: RanBP1_RanGAP_c + ImpB3_rGTP_c => Pi + RanGDP + ImpB_c + RanBP1_RanGAP_c
58. c_e5: ImpB3_rGTP_n + NPC => ImpB3_rGTP_c + NPC
   GO:0051170
59. c_e4 (dissociation): RanGTP + C_ImpA3_ImpB3_n => ImpB3_rGTP_n + ImpA3_n + RanGTP + C_n
60. c_e3: NPC + C_ImpA3_ImpB3_c => NPC + C_ImpA3_ImpB3_n
   GO:0051170
61. c_e2 (non-covalent binding): C_ImpA3_c + ImpB_c => C_ImpA3_ImpB3_c
   GO:0005515
62. c_e1 (non-covalent binding): ImpA_c + C_c => C_ImpA3_c
   GO:0061676
63. smn3: SnRNA_Sm_pSMN_T_c => GsnRNA_Sm_pSMN_T_c
   NCIT:C20102
64. smn4: GsnRNA_Sm_pSMN_T_c + Exosom_c => Exosom_c + GsnRNA_Sm_pSMN_T_2_c + junk_c + Tgs1_c
65. out_junk: junk_c => (nothing)
66. smn5 (non-covalent binding): GsnRNA_Sm_pSMN_T_2_c + Snurportin_c => GsnRNA_Sm_pSMN_S1_c
67. i1 (non-covalent binding): GsnRNA_Sm_pSMN_S1_c + ImpB_c => GsnRNA_Sm_pSMN_S1_ImpB_c
68. in_C: (nothing) => C_c
69. out_C: 3 C_c => (nothing)
70. out_snRNA: 3 snRNA_n => (nothing)
71. i2 (dephosphorylation): GsnRNA_Sm_pSMN_S1_ImpB_c + NPC + Ppp4_c => NPC + GsnRNA_Sm_SMN_S1_ImpB_n + Ppp4_c
72. i3 (dissociation): GsnRNA_Sm_SMN_S1_ImpB_n + RanGTP => GsnRNA_Sm_SMN_n + ImpB_rGTP_n + S1_n + RanGTP
73. i6: NPC + ImpB_rGTP_n => NPC + ImpB_rGTP_c
   GO:0051168
74. i7: ImpB_rGTP_c + RanBP1_RanGAP_c => RanBP1_RanGAP_c + ImpB_c + RanGDP + Pi
75. s_e4: Eb_c + NPC => NPC + Eb_n
76. s_e3: S1_Eb_rGTP_c + RanBP1_RanGAP_c => Eb_c + RanGDP + Pi + RanBP1_RanGAP_c + Snurportin_c
77. s_e2: S1_Eb_rGTP_n + NPC => S1_Eb_rGTP_c + NPC
   GO:0051168
78. s_e1 (non-covalent binding): Eb_rGTP_n + S1_n => S1_Eb_rGTP_n
79. s_e5 (non-covalent binding): Eb_n + RanGTP => Eb_rGTP_n + RanGTP
80. i4 (non-covalent binding): GsnRNA_Sm_SMN_n + U70k_n => GsnRNA_Sm_SMN_U70k_n
81. in_U70k: (nothing) => U70k
   GO:0006606
82. i_k1 (non-covalent binding): U70k + Transportin_c => T_U70k_c
83. out_U70k: 3 U70k => (nothing)
   GO:0006611
84. i_k2: T_U70k_c + NPC => T_U70k_n + NPC
   GO:0051170
85. i_k3: RanGTP + T_U70k_n => U70k_n + T1_rGTP_n + RanGTP
86. i_k4: T1_rGTP_n + NPC => NPC + T1_rGTP_c
87. i_k5: T1_rGTP_c + RanBP1_RanGAP_c => Transportin_c + RanBP1_RanGAP_c + RanGDP + Pi
88. t_out_U70k: 3 U70k_n => (nothing)
89. i5 (non-covalent binding): Ua_n + GsnRNA_Sm_SMN_U70k_n + Uc_n => UsnRNP_n
90. i_a5: RanBP1_RanGAP_c + T2_rGTP_c => Pi + RanGDP + RanBP1_RanGAP_c + Transportin_c
91. i_a4: NPC + T2_rGTP_n => T2_rGTP_c + NPC
92. i_a3: T_Ua_n + RanGTP => RanGTP + T2_rGTP_n + Ua_n
93. i_a2: T_Ua_c + NPC => T_Ua_n + NPC
   GO:0051170
94. out_Ua: 3 Ua_c => (nothing)
95. i_a1 (non-covalent binding): Transportin_c + Ua_c => T_Ua_c
   GO:0005515
96. in_Ua: (nothing) => Ua_c
97. t_out_Ua: 3 Ua_n => (nothing)
98. i_c5: RanBP1_RanGAP_c + T3_rGTP_c => Pi + RanGDP + RanBP1_RanGAP_c + Transportin_c
99. i_c4: NPC + T3_rGTP_n => T3_rGTP_c + NPC
100. i_c3 (non-covalent binding): T_Uc_n + RanGTP => RanGTP + T3_rGTP_n + Uc_n
   GO:0051170
101. i_c2 (non-covalent binding): T_Uc_c + NPC => T_Uc_n + NPC
   GO:0005515
102. out_Uc: 3 Uc_c => (nothing)
   GO:0006611
103. i_c1 (non-covalent binding): Transportin_c + Uc_c => T_Uc_c
   GO:0061676
104. in_Uc: (nothing) => Uc_c
   GO:0006606
105. out_UsnRNP: UsnRNP_n => (nothing)
106. in_P: (nothing) => Phax_c
107. out_P: 3 Phax_c => (nothing)
108. out_SmB: 3 SmB_c => (nothing)
109. out_SmD1: 3 SmD1_c => (nothing)
110. out_SmD3: 3 SmD3_c => (nothing)
111. out_SmD2: 3 SmD2_c => (nothing)
112. t_out_Uc: 3 Uc_n => (nothing)
113. out_gef: 3 Gef_c => (nothing)
114. out_pSMN: 3 pSMN_c => (nothing)
115. in_X: (nothing) => X_c
116. out_X: 3 X_c => (nothing)
117. x_e13: 2 RanBP1_RanGAP_c + 2 Eb1_rGTP_c => 2 RanBP1_RanGAP_c + 2 Pi + 2 RanGDP + 2 Eb_c
118. x_e12: 2 NPC + 2 Eb1_rGTP_n => 2 NPC + 2 Eb1_rGTP_c
   GO:0051168
119. p_e13: 2 RanBP1_RanGAP_c + 2 Eb2_rGTP_c => 2 RanBP1_RanGAP_c + 2 Pi + 2 RanGDP + 2 Eb_c
120. p_e12: 2 NPC + 2 Eb2_rGTP_n => 2 NPC + 2 Eb2_rGTP_c
   GO:0051168
121. c_e12: 2 NPC + 2 Eb3_rGTP_n => 2 Eb3_rGTP_c + 2 NPC
   GO:0051168
122. c_e13: 2 Eb3_rGTP_c + 2 RanBP1_RanGAP_c => 2 RanGDP + 2 Pi + 2 RanBP1_RanGAP_c + 2 Eb_c
123. s_e6: 2 NPC + 2 Eb_rGTP_n => 2 Eb_rGTP_c + 2 NPC
124. s_e7: 2 Eb_rGTP_c + 2 RanBP1_RanGAP_c => 2 RanGDP + 2 Pi + 2 RanBP1_RanGAP_c + 2 Eb_c
125. out_rGDP: 5 RanGDP => (nothing)
126. out_SmG: SmG_c => (nothing)
127. out_SmE: SmE_c => (nothing)
128. out_SmF: SmF_c => (nothing)